Secondary Metabolite: Leucine biosynthesis (PW000980)

Organism: Escherichia coli K-12 MG1655
Source: ECMDB

Reactions of these enzymes among the pathway's metabolites
1. 3-Methyl-2-oxovaleric acid + Water + Acetyl-CoA => Coenzyme A + Hydrogen ion + 2-Isopropylmalic acid; enzyme: 2-isopropylmalate synthase (leuA)
2. 2-Isopropylmalic acid => Water + Isopropylmaleate; enzyme: 3-isopropylmalate dehydratase large subunit (leuC), 3-isopropylmalate dehydratase small subunit (leuD)
3. Isopropylmaleate + Water => 3-Isopropylmalate; enzyme: 3-isopropylmalate dehydratase large subunit (leuC), 3-isopropylmalate dehydratase small subunit (leuD)
4. 3-Isopropylmalate => Isopropylmaleate + Water (PMID 22102590); enzyme: 3-isopropylmalate dehydratase large subunit (leuC)
5. 3-Isopropylmalate + NAD => NADH + Hydrogen Ion + 2-Isopropyl-3-oxosuccinate; enzyme: 3-isopropylmalate dehydrogenase (leuB), D-malate dehydrogenase [decarboxylating] (dmlA)

Proteins
2-isopropylmalate synthase (leuA, b0074, P09151); 3-isopropylmalate dehydratase large subunit (leuC, b0072, P0A6A6); 3-isopropylmalate dehydratase small subunit (leuD, b0071, P30126); 3-isopropylmalate dehydrogenase (leuB, b0073, P30125); Aromatic-amino-acid aminotransferase (tyrB, b4054, P04693); Branched-chain-amino-acid aminotransferase (ilvE, b3770, P0AB80); D-malate dehydrogenase [decarboxylating] (dmlA, b1800, P76251)

Metabolites
2-Isopropyl-3-oxosuccinate; 2-Isopropylmalic acid; 3-Isopropylmalate; 3-Methyl-2-oxovaleric acid; Acetyl-CoA; Carbon dioxide; Coenzyme A; Hydrogen ion; Isopropylmaleate; Ketoleucine; L-Glutamate; L-Leucine; NAD; NADH; Oxoglutaric acid; Water